MNXR191573: reaction in the MetaNetX namespace

Reaction: NADH (MNXM10) + (S)-2-methyl-3-oxosuccinic acid (MNXM1105739) = H(+) (MNXM1) + (2R,3S)-3-methylmalate (MNXM725944) + NAD(+) (MNXM8)
Mass and charge balanced.
Compounds:
- NADH (MNXM10; chebi:57945), C21H27N7O14P2, charge -2, SMILES NC(=O)C1=CN([C@@H]2O[C@H](COP(=O)([O-])OP(=O)([O-])OC[C@H]3O[C@@H](N4C=NC5=C4N=CN=C5N)[C@H](O)[C@@H]3O)[C@@H](O)[C@H]2O)C=CC1
- (S)-2-methyl-3-oxosuccinic acid (MNXM1105739; chebi:6885), C5H6O5, charge 0, SMILES C[C@H](C(=O)O)C(=O)C(=O)O
- H(+) (MNXM1; mnx:PROTON), H, charge 1, SMILES [H+]
- (2R,3S)-3-methylmalate (MNXM725944; chebi:58511), C5H6O5, charge -2, SMILES C[C@H](C(=O)[O-])[C@@H](O)C(=O)[O-]
- NAD(+) (MNXM8; chebi:57540), C21H26N7O14P2, charge -1, SMILES NC(=O)C1=CC=C[N+]([C@@H]2O[C@H](COP(=O)([O-])OP(=O)([O-])OC[C@H]3O[C@@H](N4C=NC5=C4N=CN=C5N)[C@H](O)[C@@H]3O)[C@@H](O)[C@H]2O)=C1
EC numbers: 1.1.1

The same reaction in each source database:
- MetaCyc RXN-14121: (2R,3S)-3-methylmalate + NAD+ = 2-methyl-3-oxosuccinate + NADH + H+
- Rhea 25763: (2R,3S)-3-methylmalate + NAD(+) = 3-carboxy-2-oxobutanoate + NADH + H(+)
- ModelSEED rxn45477: NAD + beta-erythro-methylmalate = NADH + H+ + Methyloxaloacetate
